MNXR146964: N6-Acyl-L-lysine amidohydrolase

Reaction: L-lysine + Carboxylic acid = an N(6)-acyl-L-lysine + H2O
Not balanced or not checked.
Compounds:
- L-lysine (MNXM1364268; chebi:32551), C6H15N2O2, charge 1, SMILES [NH3+]CCCC[C@H]([NH3+])C(=O)[O-]
- Carboxylic acid (MNXM739620; seedM:cpd00049), CHO2*, charge 0, SMILES [*]C(=O)O[H]
- an N(6)-acyl-L-lysine (MNXM5227; chebi:57691), C7H13N2O3*, charge 0, SMILES [*]C(=O)NCCCC[C@H]([NH3+])C(=O)[O-]
- H2O (WATER; mnx:WATER), H2O, charge 0, SMILES [H]O[H]
EC numbers: 3.5.1.17 (acyl-lysine deacylase)

The same reaction in each source database:
- ModelSEED rxn00389 (N6-Acyl-L-lysine amidohydrolase; R00545): H2O + N6-Acyl-L-lysine = L-Lysine + Carboxylic acid
